JAK/STAT pathway in cancer cells
“Do We Know Jack” About JAK? A Closer Look at JAK/STAT Signaling Pathway. Emira Bousoik, et al. Front Oncol. 2018;8:287. PMC6079274, Figure 1

A schematic presentation of JAK/STAT pathway in cancer cells. For the full list of proteins regulated by the pathway via different STAT proteins, see Table .

Text mining of the figure suggests these Homo sapiens genes: JAK1, BIRC5, VEGFC, JAK2, BCL2, STAT3, VEGFD, PGF, TP53, VEGFB, TYK2, VEGFA, MCL1, JAK3
